NHEG1 (Homo sapiens): relations recorded in Comparative Toxicogenomics Database

NHEG1 is affected by benzo[a]pyrene [PMID 27901495]; benzo[e]pyrene [PMID 30157460]; bisphenol A [PMID 31601247]; bisphenol F [PMID 31601247]; fulvestrant [PMID 31601247]; methapyrilene [PMID 30157460]; sodium arsenite [PMID 29301061]; valproic acid [PMID 29154799].